Target: GAS7
Organism: Homo sapiens
Identifier: O60861
Protein name: Growth arrest-specific protein 7

Regulation collected from pathway and interaction resources:
Signalling regulators without a cited paper, each activates GAS7: AKT1, PRKACA, TNNI3K [Wang]
AR (Androgen receptor) regulates transcription of GAS7 [HTRIdb; PMID 20610535]
CTCF (Transcriptional repressor CTCF) induces transcription of GAS7 [DoRothEA-A, HOCOMOCO, JASPAR, ORegAnno, PAZAR, ReMap, DoRothEA confidence A; PMID 22951020]
FOXP3 (Forkhead box protein P3) regulates transcription of GAS7 [HTRIdb; PMID 20554955]
hsa-miR-125a-3p targets the mRNA of GAS7 [miRTarBase; PMID 32163190]
Binding partners, no direction known: ABI1 [DOMINO, SPIKE; PMID 16055720]; CYFIP1 [DOMINO, SPIKE; PMID 16055720]; CYFIP2 [DOMINO, SPIKE; PMID 16055720]; DIAPH1 [DOMINO, SPIKE; PMID 16055720, 16713569]; FMNL1 [DOMINO, SPIKE; PMID 16055720]; GAPDH [DOMINO, SPIKE; PMID 16055720]; GAS7 [HINT, HuRI; PMID 12957285, 26702831]; HNRNPU [DOMINO, SPIKE; PMID 16055720]; KHDRBS1 [DOMINO, HINT, SPIKE; PMID 16055720, 26766589]; NCKAP1 [DOMINO, SPIKE; PMID 16055720]; NCKAP1L [DOMINO, SPIKE; PMID 16055720]; NCKIPSD [HINT, HuRI; PMID 33961781]; NTAQ1 [HuRI, IntAct; PMID 25416956, 27107012, 31515488, 32296183]; PACSIN1 [SPIKE; PMID 20936779]; RPLP0 [DOMINO, SPIKE; PMID 16055720]; SF3A1 [DOMINO, SPIKE; PMID 16055720]; SFPQ [DOMINO, HINT, SPIKE; PMID 16055720, 26766589]; WAS [DOMINO, SPIKE; PMID 16055720, 16713569]; WASF2 [DOMINO, SPIKE; PMID 16055720]

Intercellular roles and location: intracellular, intracellular intercellular related